Organism: Homo sapiens
Source: OmniPath curated transcription factor targets

Targets, with the resources that list them (2):
- HEY1 (hes related family bHLH transcription factor with YRPW motif 1): CollecTRI, DoRothEA, SIGNOR, TRRUST; PMID 24278031
- PITX1 (paired like homeodomain 1): CollecTRI, ExTRI, GOA, SIGNOR; PMID 17984056

Transcription factor: DUX4 (double homeobox 4)
